Metabolic pathway of clopidogrel and its target receptors
The Role of Genetic Polymorphism and Other Factors on Clopidogrel Resistance (CR) in an Asian Population with Coronary Heart Disease (CHD). Mohammed Ahmed Akkaif, et al. Molecules. 2021 Apr;26(7):1987. PMC8036376, F1

The metabolic pathway of clopidogrel and its target receptors.

Automatic matches of the figure's words to Homo sapiens gene names (unchecked): CES1, CYP2C19, CYP2B6, CYP1A2, CYP2C9, ABCB1
